gamma-aminobutyric acid catabolic process (GO:0009450)
Organism: Schizosaccharomyces pombe
Type: Gene Ontology causal activity model

Activities:
1. 4-aminobutyrate:2-oxoglutarate transaminase activity, enabled by uga1 [direct assay: PMID 17355287]
   gamma-aminobutyric acid zwitterion (located in mitochondrial matrix) => 4-oxobutanoate (located in mitochondrial matrix) [PMID 17355287]
   occurs in: mitochondrial matrix [GO_REF:0000111]
   part of: GABA catabolic process [GO_REF:0000033]

2. succinate-semialdehyde dehydrogenase (NAD+) activity, enabled by ssd2 [biological aspect of ancestor, evidence: GO_REF:0000033, GO_REF:0000116]
   4-oxobutanoate (located in mitochondrial matrix) => succinate(2-) (located in mitochondrial matrix) [GO_REF:0000033, GO_REF:0000116]
   occurs in: mitochondrial matrix [GO_REF:0000111]
   part of: GABA catabolic process [GO_REF:0000024]

3. succinate-semialdehyde dehydrogenase (NAD+) activity, enabled by ssd1 [biological aspect of ancestor, evidence: GO_REF:0000033, GO_REF:0000116]
   4-oxobutanoate (located in mitochondrial matrix) => succinate(2-) (located in mitochondrial matrix) [GO_REF:0000033, GO_REF:0000116]
   occurs in: mitochondrial matrix [GO_REF:0000111]
   part of: GABA catabolic process [GO_REF:0000002, GO_REF:0000024, GO_REF:0000033, GO_REF:0000041]

4. succinate dehydrogenase (quinone) activity, enabled by sdh1 [evidence: GO_REF:0000116]
   input: succinate(2-) (located in mitochondrial matrix) [GO_REF:0000116]
   occurs in: mitochondrion [PMID 16823372]
   part of: tricarboxylic acid cycle [GO_REF:0000024]

5. gamma-aminobutyric acid transmembrane transporter activity, enabled by protein
   gamma-aminobutyric acid zwitterion (located in cytosol) => gamma-aminobutyric acid zwitterion (located in mitochondrial matrix)
   occurs in: mitochondrial membrane
   part of: gamma-aminobutyric acid import

6. gamma-aminobutyric acid transmembrane transporter activity, enabled by protein
   gamma-aminobutyric acid zwitterion (located in extracellular region) => gamma-aminobutyric acid zwitterion (located in cytosol)
   occurs in: plasma membrane
   part of: gamma-aminobutyric acid import

Gene products: sdh1, ssd1, ssd2, uga1